ELP6 (SGD:S000004929)
GO-CAM causal activity model. Organism: Saccharomyces cerevisiae S288C.

Annotated activities:
- ELP6 acts in regulation of transcription by RNA polymerase II [PMID 11689709]
- ELP6 acts in tRNA wobble uridine modification [PMID 18755837]
- ELP6 acts in protein urmylation [PMID 14551258]
Other statements:
- ELP6 (contributes to ATP hydrolysis activity) [PMID 22343726]
- ELP6 (contributes to tRNA binding) [PMID 22343726]
- ELP6 (part of elongator holoenzyme complex) [PMID 11689709]